Pathway: L-histidine biosynthesis
Organism: Clostridioides difficile (strain 630) (Peptoclostridium difficile)

Class: Amino-acid biosynthesis

Sub-pathway: L-histidine from 5-phospho-alpha-D-ribose 1-diphosphate
Step 1 of 9: ATP phosphoribosyltransferase, gene hisG (CD630_15480), UniProt Q18C67, EC 2.4.2.17
  1-(5-phospho-beta-D-ribosyl)-ATP + diphosphate = 5-phospho-alpha-D-ribose 1-diphosphate + ATP [RHEA:18473]
  Location: Cytoplasm
  Evidence for the pathway: by sequence model
Step 4 of 9: 1-(5-phosphoribosyl)-5-[(5-phosphoribosylamino)methylideneamino] imidazole-4-carboxamide isomerase, gene hisA (CD630_15520), UniProt Q18C71, EC 5.3.1.16
  1-(5-phospho-beta-D-ribosyl)-5-[(5-phospho-beta-D-ribosylamino)methylideneamino]imidazole-4-carboxamide = 5-[(5-phospho-1-deoxy-D-ribulos-1-ylimino)methylamino]-1-(5-phospho-beta-D-ribosyl)imidazole-4-carboxamide [RHEA:15469]
  Location: Cytoplasm
  Evidence for the pathway: by sequence model
Step 5 of 9: Imidazole glycerol phosphate synthase subunit HisF, gene hisF (CD630_15530), UniProt Q18C74, EC 4.3.2.10
  5-[(5-phospho-1-deoxy-D-ribulos-1-ylimino)methylamino]-1-(5-phospho-beta-D-ribosyl)imidazole-4-carboxamide + L-glutamine = D-erythro-1-(imidazol-4-yl)glycerol 3-phosphate + 5-amino-1-(5-phospho-beta-D-ribosyl)imidazole-4-carboxamide + L-glutamate + H(+) [RHEA:24793]
  Location: Cytoplasm
  Evidence for the pathway: by sequence model
Step 6 of 9: Imidazoleglycerol-phosphate dehydratase, gene hisB (CD630_15500), UniProt Q18C69, EC 4.2.1.19
  D-erythro-1-(imidazol-4-yl)glycerol 3-phosphate = 3-(imidazol-4-yl)-2-oxopropyl phosphate + H2O [RHEA:11040]
  Location: Cytoplasm
  Evidence for the pathway: by sequence model
